A pathway in Bos taurus.

Steps of the pathway (the order is not curated; it follows the arrows of the diagram):
1. GH1 binds GHR
2. 2xJAK2 {P}:GHR complex binds SHC1 {P}
3. 2xJAK2 {P}:GHR complex binds IRS1 {P}:IRS2 {P}:IRS3 {P}:IRS4 complex
4. 2xJAK2 {P}:GHR complex binds STAT1 {P}:STAT2 {P}:STAT3 {P}:STAT4 {P}:STAT5A {P}:STAT5B {P}:STAT6 {P} complex
5. IRS1 {P}:IRS2 {P}:IRS3 {P}:IRS4 complex binds (PIK3CA, PIK3CB, PIK3CG, PIK3CD, PIK3R1, PIK3R2, PIK3R3, PIK3R4, PIK3R5, PIK3R6)
6. (PIK3CA, PIK3CB, PIK3CG, PIK3CD, PIK3R1, PIK3R2, PIK3R3, PIK3R4, PIK3R5, PIK3R6) -> Glucose Transport (dashed line)
7. STAT1 {P}:STAT2 {P}:STAT3 {P}:STAT4 {P}:STAT5A {P}:STAT5B {P}:STAT6 {P} complex binds Transcription of Target Genes [nucleus]
8. SHC4 {P} binds (MAPK1, MAPK3, MAPK4, MAPK6, MAPK7, MAPK8, MAPK9, MAPK10, MAPK11, MAPK12, MAPK13, MAPK14, MAPK15)
9. (MAPK1, MAPK3, MAPK4, MAPK6, MAPK7, MAPK8, MAPK9, MAPK10, MAPK11, MAPK12, MAPK13, MAPK14, MAPK15) binds Transcription of Target Genes [nucleus]
10. (MAPK1, MAPK3, MAPK4, MAPK6, MAPK7, MAPK8, MAPK9, MAPK10, MAPK11, MAPK12, MAPK13, MAPK14, MAPK15) -> Metabolism/Growth(Proliferation/differentiation) (dashed line)
11. nucleus -> Metabolism/Growth(Proliferation/differentiation) (dashed line)

Gene products (41): GH1, JAK2, STAT1, GHR, STAT2, STAT3, STAT4, STAT5A, STAT5B, STAT6, SHC1, SHC2, SHC3, SHC4, MAPK1, MAPK3, MAPK4, MAPK6, MAPK7, MAPK8, MAPK9, MAPK10, MAPK11, MAPK12, MAPK13, MAPK14, MAPK15, IRS1, IRS2, IRS3, IRS4, PIK3CA, PIK3CB, PIK3CG, PIK3CD, PIK3R1, PIK3R2, PIK3R3, PIK3R4, PIK3R5, PIK3R6

This is the pathway: Growth hormone receptor (GHR) signaling
Organism: Bos taurus. WikiPathways WP2891.
Classified as: signaling pathway

Signal transducers and activators transcription (STAT) proteins are cytoplasmic transcription factors containing SH2 domains that bind to the activated GHR and become phosphorylated by JAK2. activation of the GH receptor can also initiate signal transduction via the Ras/Raf/mitogen-activated protein (MAP) kinase pathway leading to effects on gene transcription and metabolism.GH also stimulates phosphorylation of the insulin receptor substrates 1,2,3(IRS-1,2,3,4)with subsequent activation of the phosphoinositol-3-kinase (PI3K) resulting in stimulation of glucose transport. This pathway was based on the below review articles.
 
Initiation of GH signaling requires that a single GH molecule binds to two GHR monomers causing receptor dimerization. Proper dimerization occurs by sequential binding of the receptor to a high affinity site in GH followed by recruitment of the second receptor to a low affinity site (Cunningham, Ultsch et al. 1991). However, some evidence suggest the existence of preformed, unliganded receptor dimers that are activated by a ligand-induced change in receptor conformation (Behncken and Waters 1999; Frank 2002). In accordance with the receptor dimerization mechanism, dose- response experiments give rise to biphasic, bell-shaped kinetics (Ilondo, Damholt et al. 1994). GHR dimerization and ligand-induced conformational change bring the intracellular receptor domains into close proximity whereby downstream signaling events are triggered. Receptor-associated tyrosine kinase JAK2 (Janus kinase 2) is activated (Argetsinger, Campbell et al. 1993) and phosphorylates cytoplasmic domains of GHRs on tyrosine residues, thereby creating docking sites for SH2 (src homology 2) containing proteins (Herrington and Carter-Su 2001). Signal transducers and activators of transcription (STAT) proteins are cytoplasmic transcription factors containing SH2 domains that bind to the activated GHR and become phosphorylated by JAK2. Phosphorylated members of the STAT family homo- or heterodimerize and translocate to the nucleus where they bind to specific DNA target elements and activate gene transcription (Herrington, Smit et al. 2000). Activation of the GH receptor can also initiate signal transduction via the Ras/Raf/mitogen-activated protein (MAP) kinase pathway leading to effects on gene transcription and metabolism (Vanderkuur, Butch et al. 1997). GH also stimulates phosphorylation of the insulin receptor substrates 1, 2, 3 (IRS-1, 2, 3) with subsequent activation of the phosphoinositol-3-kinase (PI3K) resulting in stimulation of glucose transport (Souza, Frick et al. 1994).

References:
- Jiang H et al. (2014) MEAT SCIENCE AND MUSCLE BIOLOGY SYMPOSIUM--mechanism of growth hormone stimulation of skeletal muscle growth in cattle. J Anim Sci. PMID 24166991
- Herrington J et al. (2000) The role of STAT proteins in growth hormone signaling. Oncogene. PMID 10851057
- Herrington J et al. (2001) Signaling pathways activated by the growth hormone receptor. Trends Endocrinol Metab. PMID 11445442